A molecular map in Homo sapiens.

Steps:
- 2xS {N:3} [SARS-CoV-2 virion] + 2xDEFA1 {+} [extracellular region] => 2xDEFA1 {+}:2xS {unfolded} [extracellular region] (inhibited by serum proteins [extracellular region]; PMID 34487793)
- non-infected neighbouring cell [non-infected neighbouring cell] + SARS-CoV-2-infected cell [epithelial cell] => syncytial epithelial cell [syncytial epithelial cell] (requires TMPRSS2 [epithelial cell], S2 {peptide 686 – 1273 } [epithelial cell]; inhibited by IFITM1 {active} [non-infected neighbouring cell], 2xDEFA1 {+}:2xS {unfolded} [extracellular region], 2xS {unfolded}:Retrocyclin RC-101 [extracellular region]; PMID 33051876, 34487793)
- nucleocapsid ((+)ss gRNA:2xN {oligomer}) [SARS-CoV-2 virion] => nucleocapsid (2xN {oligomer}:(+)ss gRNA) [epithelial cell] (transport; inhibited by 2xS {unfolded}:Retrocyclin RC-101 [extracellular region], 2xDEFA1 {+}:2xS {unfolded} [extracellular region]; PMID 34487793)
- syncytial epithelial cell [syncytial epithelial cell] stimulates lymphopenia [extracellular region] (PMID 33879858, 34606831)
- syncytial epithelial cell [syncytial epithelial cell] stimulates chronic lung damage [extracellular region] (PMID 33158808, 35992174)
- nucleocapsid (2xN {oligomer}:(+)ss gRNA) [epithelial cell] triggers viral entry [epithelial cell] (PMID 34159616)
- host cell [epithelial cell] => SARS-CoV-2-infected cell [epithelial cell] (requires viral entry [epithelial cell]; PMID 34487793, 33051876)
- 2xS {N:3} [SARS-CoV-2 virion] + Retrocyclin RC-101 [extracellular region] => 2xS {unfolded}:Retrocyclin RC-101 [extracellular region] (inhibited by serum proteins [extracellular region]; PMID 34487793)
- ACE2 [non-infected neighbouring cell] + 2xS {N:3} [extracellular region] => 2xS {N:3}:ACE2 [non-infected neighbouring cell] (PMID 33051876)
- IFITM1 [non-infected neighbouring cell] => IFITM1 {active} [non-infected neighbouring cell] (inhibited by TMPRSS2 [epithelial cell]; PMID 33051876)

Genes: DEFA1, ACE2, IFITM1, TMPRSS2

Small molecules and drugs: Retrocyclin RC-101

Outcomes and processes: viral entry, lymphopenia, chronic lung damage

Map: PASC mechanisms
COVID-19 Disease Map.
Author: Marcio Acencio, Luxembourg Centre for Systens Biomedicine, University of Luxembourg Description: Set of pathways encompassing the replication cycle of SARS-CoV-2: attachment, entry, translation, transcription, replication, assembly and release.